centipedic acid
Mus musculus, Comparative Toxicogenomics Database, MeSH C531023

Interactions in context:
- centipedic acid inhibits the reaction [Oxazolone results in increased expression of IFNG protein] (PMID 18670081)
- centipedic acid inhibits the reaction [Tetradecanoylphorbol Acetate results in increased activity of MPO protein] (PMID 18670081)
- centipedic acid inhibits the reaction [Tetradecanoylphorbol Acetate results in increased expression of TNF protein] (PMID 18670081)

Effects on cell and tissue processes:
- centipedic acid inhibits the reaction [Tetradecanoylphorbol Acetate results in increased positive regulation of neutrophil chemotaxis], in Ear, Neutrophils (PMID 18670081)
